Organism: Vibrio cholerae O1 biovar El Tor str. N16961
Source: CollecTF

Repressed targets (37):
- VC0091: site AAGATGATAATGAATCTCAAA at NC_002505.1:89954-89974, ChIP-Seq, Motif-discovery [PMID:21750152 ], PMID 21750152; site GAGATTCATTATCATCTTC at NC_002505.1:89953-89971, DNA-array expression analysis, PSSM site search, PMID 16299312; site CTTATTTGAGATTCATTAT at NC_002505.1:89960-89978, DNA-array expression analysis, PSSM site search, PMID 16299312
- VC0284: site CAAATGATAGTAATTTTCATT at NC_002505.1:294066-294086, ChIP-Seq, Motif-discovery [PMID:21750152 ], PMID 21750152; site GAAAATTACTATCATTTGT at NC_002505.1:294065-294083, DNA-array expression analysis, PSSM site search, PMID 16299312; site ATCAATAATGAAAATTACT at NC_002505.1:294074-294092, DNA-array expression analysis, PSSM site search, PMID 16299312
- VC0608: site GTAATGATAACCTTTATCAAT at NC_002505.1:638890-638910, ChIP-Seq, Motif-discovery [PMID:21750152 ], PMID 21750152; site GATAAAGGTTATCATTACT at NC_002505.1:638893-638911, DNA-array expression analysis, PSSM site search, PMID 16299312
- VC0771: site TAAATAATAACAATTATCATT at NC_002505.1:826031-826051, ChIP-Seq, Motif-discovery [PMID:21750152 ], PMID 21750152; site GATAATTGTTATTATTTAC at NC_002505.1:826034-826052, DNA-array expression analysis, PSSM site search, PMID 16299312
Operon VC0773 to VC0774
  - VC0773: site TTAATAAAAACTATTCTCATT at NC_002505.1:830080-830100, ChIP-Seq, Motif-discovery [PMID:21750152 ], PMID 21750152; site GCAAATGTAATCTGTTGCG at NC_002505.1:830052-830070, DNA-array expression analysis, PSSM site search, PMID 16299312
  - VC0774: site ATAAATGCAAGCAATTTCC at NC_002505.1:830100-830118, DNA-array expression analysis, PSSM site search, PMID 16299312
- VC1264: site CAAATGATAATAATTTGCAAT at NC_002505.1:1337806-1337826, ChIP-Seq, Motif-discovery [PMID:21750152 ], PMID 21750152; site ACAAATGATAATAATTTGC at NC_002505.1:1337805-1337823, DNA-array expression analysis, PSSM site search, PMID 16299312; site GATAATAATTTGCAATTCA at NC_002505.1:1337811-1337829, DNA-array expression analysis, PSSM site search, PMID 16299312; site GTAAATTTGTATTATTTGC at NC_002505.1:1337777-1337795, DNA-array expression analysis, PSSM site search, PMID 16299312
- VC1548: site ATAATGAGAGCGTTTCTCAAT at NC_002505.1:1660977-1660997, ChIP-Seq, Motif-discovery [PMID:21750152 ], PMID 21750152; site GATAATGAGAGCGTTTCTC at NC_002505.1:1660980-1660998, DNA-array expression analysis, PSSM site search, PMID 16299312
- VC1572: site AATGTGATAATAATTATCATT at NC_002505.1:1684082-1684102, ChIP-Seq, Motif-discovery [PMID:21750152 ], PMID 21750152; site TGCAATCAGCAGTAATGTG at NC_002505.1:1684069-1684087, DNA-array expression analysis, PSSM site search, PMID 16299312
- VC1688: site TTGTCGATAATAATTCTCATT at NC_002505.1:1821441-1821461, ChIP-Seq, Motif-discovery [PMID:21750152 ], PMID 21750152; site GATAATAATTCTCATTCAT at NC_002505.1:1821446-1821464, DNA-array expression analysis, PSSM site search, PMID 16299312; site ATAATTCTCATTCATTGCG at NC_002505.1:1821450-1821468, DNA-array expression analysis, PSSM site search, PMID 16299312
- VC2209: site TTAATAATAATCATTATCAAT at NC_002505.1:2360719-2360739, ChIP-Seq, Motif-discovery [PMID:21750152 ], PMID 21750152; site GATAATGATTATTATTAAC at NC_002505.1:2360718-2360736, DNA-array expression analysis, PSSM site search, PMID 16299312
- VC2210: site CAAATGAGAATGTATATCATT at NC_002505.1:2361839-2361859, ChIP-Seq, Motif-discovery [PMID:21750152 ], PMID 21750152; site GTTAATGATATACATTCTC at NC_002505.1:2361844-2361862, DNA-array expression analysis, PSSM site search, PMID 16299312
- VC2211: site CAAATGTAAAGCATTCTCATT at NC_002505.1:2364356-2364376, ChIP-Seq, Motif-discovery [PMID:21750152 ], PMID 21750152; site GCAAATGAGAATGCTTTAC at NC_002505.1:2364361-2364379, DNA-array expression analysis, PSSM site search, PMID 16299312; site GTGAATTATTAAGATTCTC at NC_002505.1:2364333-2364351, DNA-array expression analysis, PSSM site search, PMID 16299312
- VC2694: site TTAATGATAATTAATATCATT at NC_002505.1:2861931-2861951, ChIP-Seq, Motif-discovery [PMID:21750152 ], PMID 21750152; site GTTAATGATATTAATTATC at NC_002505.1:2861928-2861946, DNA-array expression analysis, PSSM site search, PMID 16299312
- VCA0063: site CAAATGATAATTGATCTTATT at NC_002506.1:68798-68818, ChIP-Seq, Motif-discovery [PMID:21750152 ], PMID 21750152; site GATAATTGATCTTATTTAG at NC_002506.1:68803-68821, DNA-array expression analysis, PSSM site search, PMID 16299312
- VCA0232: site CAAATGATAACGATTCGCATA at NC_002506.1:253570-253590, ChIP-Seq, Motif-discovery [PMID:21750152 ], PMID 21750152; site ATATATGCGAATCGTTATC at NC_002506.1:253567-253585, DNA-array expression analysis, PSSM site search, PMID 16299312
- VCA0576: site CAAATGATAGCAATTATCATT at NC_002506.1:514883-514903, ChIP-Seq, Motif-discovery [PMID:21750152 ], PMID 21750152; site ACAAATGATAGCAATTATC at NC_002506.1:514882-514900, DNA-array expression analysis, PSSM site search, PMID 16299312
- VCA0976: site CATTTGAGAATAAATTGCATT at NC_002506.1:924308-924328, ChIP-Seq, Motif-discovery [PMID:21750152 ], PMID 21750152; site GGTAATTATTTGCATTTGA at NC_002506.1:924296-924314, DNA-array expression analysis, PSSM site search, PMID 16299312; site TAAATTGCATTTAAATATC at NC_002506.1:924318-924336, DNA-array expression analysis, PSSM site search, PMID 16299312
- VCA0910: site TTAATAATAGCAATTATCAAT at NC_002506.1:865522-865542, ChIP-PCR, ChIP-Seq, Motif-discovery [PMID:21750152 ], PMID 21750152; site GATAATTGCTATTATTAAG at NC_002506.1:865525-865543, DNA-array expression analysis, PSSM site search, PMID 16299312; site GCTAATGATAATGCAATTG at NC_002506.1:865507-865525, DNA-array expression analysis, PSSM site search, PMID 16299312
- VCA1098: site GACATGATTTTTATTCTCATG at NC_002506.1:1053331-1053351, ChIP-PCR, ChIP-Seq, Motif-discovery [PMID:21750152 ], PMID 21750152
Operon VC0474 to VC0475
  - VC0474: site TAAATGATAATTATTCTTAAT at NC_002505.1:504769-504789, ChIP-PCR, ChIP-Seq, Motif-discovery [PMID:21750152 ], PMID 21750152; site GATAATTATTCTTAATTTC at NC_002505.1:504766-504784, DNA-array expression analysis, PSSM site search, PMID 16299312
  - VC0475
- VC0200: site TTTAATTAAGATAATTATC at NC_002505.1:206407-206425, DNA-array expression analysis, PSSM site search, PMID 16299312
- VC0775: site AATATTGATTCTCATTTCG at NC_002505.1:832466-832484, DNA-array expression analysis, PSSM site search, PMID 16299312
- VC0779: site CGGAATAAAGAGAATTTTG at NC_002505.1:835631-835649, DNA-array expression analysis, PSSM site search, PMID 16299312
- VC1573: site GATAATAATTATCATTTAA at NC_002505.1:1684087-1684105, DNA-array expression analysis, PSSM site search, PMID 16299312
- VC2078: site AGTAATATTTCTTATTAAC at NC_002505.1:2236268-2236286, DNA-array expression analysis, PSSM site search, PMID 16299312
- VC0364: site AGAAATAAGAGTGATTCTC at NC_002505.1:383191-383209, DNA-array expression analysis, PSSM site search, PMID 16299312; site GTGATTCTCTTTTATTCTT at NC_002505.1:383201-383219, DNA-array expression analysis, PSSM site search, PMID 16299312
- VC0788: site AGAAATCGACCTTATTGTG at NC_002505.1:844694-844712, DNA-array expression analysis, PSSM site search, PMID 16299312
- VC1265: site TGCAATAAAACCCAATCTC at NC_002505.1:1339192-1339210, DNA-array expression analysis, PSSM site search, PMID 16299312
- VC1562: site GTTAATAAATTTAAATCAA at NC_002505.1:1674160-1674178, DNA-array expression analysis, PSSM site search, PMID 16299312; site ATAAATTTAAATCAATGCT at NC_002505.1:1674164-1674182, DNA-array expression analysis, PSSM site search, PMID 16299312; site GATAATAATTATCATTTAA at NC_002505.1:1684087-1684105, DNA-array expression analysis, PSSM site search, PMID 16299312
- VCA0227: site CTTAATGAGAATAAGTATC at NC_002506.1:248792-248810, DNA-array expression analysis, PSSM site search, PMID 16299312
- VCA0625: site GATAATAATTATCAATTGC at NC_002506.1:562566-562584, DNA-array expression analysis, PSSM site search, PMID 16299312
- VCA0907: site ATCATTAGCGTCAATTTAT at NC_002506.1:865497-865515, DNA-array expression analysis, PSSM site search, PMID 16299312; site CTTAATAATAGCAATTATC at NC_002506.1:865525-865543, DNA-array expression analysis, PSSM site search, PMID 16299312
- VCA0216: site ATAAATGAGAATTAATATC at NC_002506.1:233871-233889, DNA-array expression analysis, PSSM site search, PMID 16299312
- VCA0969: site CCCAATCATTCAAATTTCT at NC_002506.1:915958-915976, DNA-array expression analysis, PSSM site search, PMID 16299312
- VCA1041: site GAGAATAAATATCAATTAG at NC_002506.1:991224-991242, DNA-array expression analysis, PSSM site search, PMID 16299312

Regulon: Fur regulon
Regulator gene: P0C6C8
